Organism: Bacillus subtilis 168
Source: SubtiWiki

Genes in order:
1. pksB (BSU_17090): unknown
2. pksC (BSU_17100): bacillaene synthase trans-acting acyltransferase
3. pksD (BSU_17110): unknown
4. pksE (BSU_17120): unknown
5. acpK (BSU_17130): acyl carrier protein
6. pksF (BSU_17140): unknown
7. pksG (BSU_17150): hydroxymethylglutaryl CoA synthase
8. pksH (BSU_17160): unknown
9. pksI (BSU_17170): unknown
10. pksJ (BSU_17180): polyketide synthase
11. pksL (BSU_17190): polyketide synthase of type I
12. pksM (BSU_17200): polyketide synthase
13. pksN (BSU_17210): polyketide synthase of type I
14. pksR (BSU_17220): polyketide synthase

Operon: pksB to pksR operon
